MNXR96429: Transport of octanoyl carnitine into the extra cellular space

Reaction: O-octanoyl-(R)-carnitine (MNXM730472) [side 1] = O-octanoyl-(R)-carnitine (MNXM730472) [side 2]
Mass and charge balanced. Transport between compartments.
Compounds:
- O-octanoyl-(R)-carnitine (MNXM730472; chebi:18102), C15H29NO4, charge 0, SMILES CCCCCCCC(=O)O[C@H](CC(=O)[O-])C[N+](C)(C)C

The same reaction in each source database:
- BiGG C8CRNe (Transport of octanoyl carnitine into the extra cellular space): Octanoyl carnitine [extracellular] = Octanoyl carnitine [cytosol]
- BiGG C8CRNt (C8:0 acylcarnitine transport to mitochondria): Octanoyl carnitine [mitochondrion] = Octanoyl carnitine [cytosol]
- BiGG EX_c8crn_e (Exchange reaction for octanoyl carnitine): Octanoyl carnitine [model boundary] = Octanoyl carnitine [extracellular]
- VMH C8CRNe: octanoyl carnitine [cytosol] => octanoyl carnitine [extracellular]
- VMH C8CRNtr: octanoyl carnitine [extracellular] => octanoyl carnitine [cytosol]
